FBXL7 (F-box and leucine rich repeat protein 7)
Homo sapiens, PhosphoSitePlus regulatory sites

Protein type: UBIQUITIN LIGASE; Ubiquitin ligase
UniProt: Q9UJT9

Modified sites with a known effect (1):
- K109 ubiquitylation: RLASRPQkEQASIDR | function: protein degradation | process: cell cycle regulation; apoptosis, inhibited | PMID 25654763
